Automatic matches of the figure's words to Danio rerio gene names (unchecked): ascl1a, dlx1a, dlx2a, dlx6a, gad1b, dlx5a

Caption: Model showing the regulation of the dlx and gad1b genes in the zebrafish forebrain. In the telencephalon, ascl1a controls Tg(dlx1URE2:GFP) activity and may modulate dlx1a/2a expression. The dlx1a/2a genes will regulate dlx5a expression via its CREs. A currently unknown genetic pathway controls the expression of gad1b in the telencephalon as knockdown of ascl1a, dlx1a/2a or dlx5a/6a has little or no effect on transcription. In the diencephalon, specifically the ventral part of the prethalamus and the hypothalamus, ascl1a controls the expression of dlx1a/2a which then regulates dlx5a/6a and gad1b in this tissue. The dlx5a/6a genes may play a minor role in gad1b regulation in the diencephalon (as shown by dashed black line).
Paper: The ascl1a and dlx genes have a regulatory role in the development of GABAergic interneurons in the zebrafish diencephalon. Ryan B. MacDonald, et al. Dev Biol. ;381(1):276-285. PMC3750962, F6
Pathway figure: Model showing the regulation of the dlx and gad1b genes in the zebrafish forebrain
